EC 6.6.1.1: magnesium chelatase

Other names: magnesium-chelatase; magnesium-protoporphyrin chelatase; magnesium-protoporphyrin IX chelatase; Mg-chelatase; Mg-protoporphyrin IX chelatase; Mg-protoporphyrin IX magnesio-lyase; protoporphyrin IX magnesium-chelatase; protoporphyrin IX Mg-chelatase
Class: Ligases (EC 6.-.-.-) > Forming nitrogen-metal bonds (EC 6.6.-.-) > Forming coordination complexes (EC 6.6.1.-)
Reaction catalysed:
- protoporphyrin IX + Mg(2+) + ATP + H2O = Mg-protoporphyrin IX + ADP + phosphate + 3 H(+)
Rhea reactions: protoporphyrin IX + Mg(2+) + ATP + H2O = Mg-protoporphyrin IX + ADP + phosphate + 3 H(+) (RHEA:13961)
Comments:
- This is the first committed step of chlorophyll biosynthesis and is a branchpoint of two major routes in the tetrapyrrole pathway.
Pathways recorded on its proteins:
- Porphyrin-containing compound metabolism; chlorophyll biosynthesis (32)
- Porphyrin-containing compound metabolism; bacteriochlorophyll biosynthesis (10)
- Porphyrin-containing compound metabolism; bacteriochlorophyll biosynthesis (light-independent) (4)

Swiss-Prot proteins (46 in 30 organisms):
- Acidiphilium rubrum: bchI (Q9WXA9)
- Anabaena variabilis: chlI (Q44498)
- Arabidopsis thaliana (Mouse-ear cress): CHLD (Q9SJE1), CHLH (Q9FNB0), CHLI1 (P16127), CHLI2 (Q5XF33)
- Bigelowiella natans (Pedinomonas minutissima) (Chlorarachnion sp. (strain CCMP621)): chlI (Q06J65)
- Cereibacter sphaeroides (strain ATCC 17023 / DSM 158 / JCM 6121 / CCUG 31486 / LMG 2827 / NBRC 12203 / NCIMB 8253 / ATH 2.4.1.) (Rhodobacter sphaeroides): bchD (O34845), bchH (Q9RFD5), bchI (O30819)
- Chlamydomonas reinhardtii (Chlamydomonas smithii): CHLI (Q94FT3)
- Chlorella vulgaris (Green alga): chlI (P56304)
- Chlorobaculum parvum (strain DSM 263 / NCIMB 8327) (Chlorobium vibrioforme subsp. thiosulfatophilum): bchD (O50313), bchH (O50314), bchI (O50312)
- Chlorobaculum tepidum (strain ATCC 49652 / DSM 12025 / NBRC 103806 / TLS) (Chlorobium tepidum): bchD (Q93SW0), bchI (Q93SW1)
- Cyanidium caldarium (Red alga): chlI (Q9TLX7)
- Cyanophora paradoxa: chlI (P48101)
- Euglena gracilis: chlI (P31205)
- Glycine max (Soybean) (Glycine hispida): CHLI (P93162)
- Guillardia theta (Cryptophyte) (Cryptomonas phi): chlI (Q39516)
- Heliobacterium mobile (Heliobacillus mobilis): bchD (Q9ZGE6)
- Mesostigma viride (Green alga): chlI (Q9MUT3)
- Nephroselmis olivacea (Green alga): chlI (Q9TL08)
- Nicotiana tabacum (Common tobacco): CHLD (O24133), CHLI (O22436)
- Nostoc sp. (strain PCC 7120 / SAG 25.82 / UTEX 2576): chlI (P58571)
- Olisthodiscus luteus (Marine phytoflagellate): chlI (Q32742)
- Oryza sativa subsp. indica (Rice): CHLD (B8AMB8), CHLH (B8ANF1), CHLI (A2XIK9)
- Oryza sativa subsp. japonica (Rice): CHLD (Q6ATS0), CHLH (Q10M50), CHLI (Q53RM0)
- Pisum sativum (Garden pea) (Lathyrus oleraceus): CHLD (O22437)
- Porphyra purpurea (Red seaweed) (Ulva purpurea): chlI (P51394)
- Pyropia yezoensis (Susabi-nori) (Porphyra yezoensis): chlI (Q1XD93)
- Rhodobacter capsulatus (Rhodopseudomonas capsulata): bchO (P26174)
- Rhodobacter capsulatus (strain ATCC BAA-309 / NBRC 16581 / SB1003): bchD (P26175), bchH (P26162), bchI (P26239)
- Synechococcus elongatus (strain ATCC 33912 / PCC 7942 / FACHB-805) (Anacystis nidulans R2): chlD (O07345)
- Synechocystis sp. (strain ATCC 27184 / PCC 6803 / Kazusa): chlD (P72772), chlI (P51634)
- Trieres chinensis (Marine centric diatom) (Odontella sinensis): chlI (P49469)
